4-aminobutanoate degradation I (MetaCyc pathway)

2 reactions in ModelSEED biochemistry, ordered through shared intermediates.

1. 2-Oxoglutarate + GABA <=> L-Glutamate + 4-Oxobutanoate
  4-aminobutanoate:2-oxoglutarate aminotransferase, rxn01204; EC 2.6.1.19; dG'0 1.6 +/- 0.6 kcal/mol (openTECR)
2. H2O + NAD + 4-Oxobutanoate => NADH + Succinate + 2 H+
  Succinate-semialdehyde:NAD+ oxidoreductase, rxn00508; EC 1.2.1.16, 1.2.1.24; dG'0 -8.0 +/- 0.7 kcal/mol (eQuilibrator)

Classes: 4-Aminobutanoate Degradation; L-glutamate Degradation; L-arginine Degradation; Degradation/Utilization/Assimilation-Other; Amine and Polyamine Degradation; Proteinogenic Amino Acid Degradation; Amino Acid Degradation; Degradation/Utilization/Assimilation

Contained in: superpathway of 4-aminobutanoate degradation; 4-aminobutanoate degradation III; L-glutamate degradation IV; GABA shunt; superpathway of L-arginine, putrescine, and 4-aminobutanoate degradation; superpathway of L-arginine and L-ornithine degradation